ITPK4, inositol-tetrakisphosphate 1-kinase 4 (Arabidopsis thaliana)

Lipid-related gene in the LIPID MAPS Proteome Database (LMP010516). Gene ID 819003. UniProt O80568.

Synonyms: 3; 4-trisphosphate 5/6-kinase 4; AtITPK4; F6E13.11; inositol 1; ITPK4
Alternate names: inositol-tetrakisphosphate 1-kinase 4
EC Number: 2.7.1.134
Catalytic Activity: ATP + 1D-myo-inositol 1,3,4-trisphosphate = ADP + 1D-myo-inositol 1,3,4,5-tetrakisphosphate.
Catalytic Activity: ATP + 1D-myo-inositol 1,3,4-trisphosphate = ADP + 1D-myo-inositol 1,3,4,6-tetrakisphosphate.
Catalytic Activity: ATP + 1D-myo-inositol 3,4,5,6- tetrakisphosphate = ADP + 1D-myo-inositol 1,3,4,5,6- pentakisphosphate.
Cofactor: Name=Mg(2+); Xref=ChEBI:CHEBI:18420; Evidence={ECO:0000250}; Note=Binds 2 magnesium ions per subunit. {ECO:0000250};
Function: Kinase that can phosphorylate various inositol polyphosphate such as Ins(3,4,5,6)P4 or Ins(1,3,4)P3. Phosphorylates Ins(3,4,5,6)P4 at position 1 to form Ins(1,3,4,5,6)P5. This reaction is thought to have regulatory importance, since Ins(3,4,5,6)P4 is an inhibitor of plasma membrane Ca(2+)-activated Cl(-) channels, while Ins(1,3,4,5,6)P5 is not. Also phosphorylates Ins(1,3,4)P3 on O-5 and O-6 to form Ins(1,3,4,6)P4, an essential molecule in the hexakisphosphate (InsP6) pathway (By similarity). {ECO:0000250}.
Similarity: Belongs to the ITPK1 family. {ECO:0000305}.
Similarity: Contains 1 ATP-grasp domain. {ECO:0000305}.
Subunit: Monomer. {ECO:0000250}.
Reactome pathways: Factors involved in megakaryocyte development and platelet production; Inositol phosphate metabolism; Synthesis of IP3 and IP4 in the cytosol; Synthesis of pyrophosphates in the cytosol
GO function: ATP binding (IEA); inositol-1,3,4-trisphosphate 5-kinase activity (IEA); inositol-1,3,4-trisphosphate 6-kinase activity (IEA); inositol tetrakisphosphate 1-kinase activity (IEA); magnesium ion binding (IEA)
GO process: inositol trisphosphate metabolic process (IEA); myo-inositol hexakisphosphate biosynthetic process (IMP)
GO component: cytosol (IDA)
Domains: Inositol-tetrakisphosphate 1-kinase; Inositol-tetrakisphosphate 1-kinase 4